Pathway figure: Epistatic interaction between variants of TCF3 and TNFRSF13B/TACI
Paper: Common Variable Immunodeficiency Disorders: A perspective from New Zealand. Rohan Ameratunga, et al. Clin Rev Allergy Immunol. 2025 Dec 1;68(1). PMC12669308, F5
Text mining of the figure suggests these Homo sapiens genes: TLR1, TLR2, TLR3, TLR4, TLR5, TLR6, TLR7, TLR8, TLR9, TLR10, TNFRSF13B, BCR, CD79A, NFKB1, RELA, RELB, REL, NFKB2, YWHAQ, TCF3, IGH, IGHV3-38-3

Caption: Epistatic interaction between variants of TCF3 and TNFRSF13B/TACI. [66] TNFRSF13B/TACI plays a role in the alternative immunoglobulin production pathway. The E2A transcription factors, encoded by TCF3 play a role in immunoglobulin class-switch recombination and production. The two genetic variants lie on the same pathway, leading to epistasis as seen clinically and from in vitro antibody production studies
